Organism: Mus musculus
Source: miRTarBase
Content: experimentally tested microRNA to target interactions; genes are those of the organism named

Repressed targets with strong evidence (6):
- Cdk6 (cyclin dependent kinase 6): Luciferase reporter assay, Western blotting, Immunofluorescence, qRT-PCR, Flow cytometry (site CGACUGUCACUUGGUGUUUCC); PMID 34652691
- Fgfr2 (fibroblast growth factor receptor 2): qRT-PCR, Microarray, Luciferase reporter assay, Western blot (site AUGUUUC); PMID 25795570
- Igf1 (insulin-like growth factor 1): Microarray, qRT-PCR, Western blot; PMID 26158199
- Pten (phosphatase and tensin homolog): Western blot (site AUGUUUC); PMID 28368292
- Rnf41 (ring finger protein 41): Luciferase reporter assay, Western blotting, Immunoprecipitaion (IP), qRT-PCR, ELISA; PMID 32351331
- Rock1 (Rho-associated coiled-coil containing protein kinase 1): qRT-PCR, Microarray, Luciferase reporter assay, Western blot (site AUGUUUC); PMID 25795570

Tested and not found to be a functional target (1):
- Hsf2 (heat shock factor 2): Luciferase reporter assay; PMID 20724452

Weak evidence from HITS-CLIP, PMID 19536157 (1):
Gmeb1

Weak evidence from HITS-CLIP, PMID 21258322 (9):
Csmd1 Dpm1 Ephx3 Gmip Itsn1 Msrb3 Olig3 Otx1 Pex13

Weak evidence from HITS-CLIP, PMID 23142080 (8):
- Lsm12 (LSM12 homolog)
- Syne2 (spectrin repeat containing, nuclear envelope 2)
- Stxbp5 (syntaxin binding protein 5 (tomosyn))
- Magee2 (MAGE family member E2)
- Dglucy (D-glutamate cyclase)
- Ubr3 (ubiquitin protein ligase E3 component n-recognin 3)
- Atrn (attractin)
- Lrrc4c (leucine rich repeat containing 4C)

Weak evidence from HITS-CLIP, PMID 25083871 (15):
Dusp7 Tpte Ostf1 Foxk1 Gopc Zdbf2 Tnfaip1 Ado Mkrn3 Fyttd1 Lrch1 Faf1 Arl5a Zhx2 Elovl5

microRNA: mmu-miR-494-3p
